Pathway: chorismate biosynthesis
Organism: Methylorubrum extorquens (strain CM4 / NCIMB 13688) (Methylobacterium extorquens)

Class: Metabolic intermediate biosynthesis

Sub-pathway: chorismate from D-erythrose 4-phosphate and phosphoenolpyruvate
Step 6 of 7: 3-phosphoshikimate 1-carboxyvinyltransferase, gene aroA (Mchl_2405), UniProt B7KZL6, EC 2.5.1.19
  3-phosphoshikimate + phosphoenolpyruvate => 5-O-(1-carboxyvinyl)-3-phosphoshikimate + phosphate [RHEA:21256]
  Location: Cytoplasm
  Evidence for the pathway: by sequence model
Step 7 of 7: Chorismate synthase, gene aroC (Mchl_3216), UniProt B7KT24, EC 4.2.3.5
  5-O-(1-carboxyvinyl)-3-phosphoshikimate = chorismate + phosphate [RHEA:21020]
  Cofactors: FMNH2
  Function: Catalyzes the anti-1,4-elimination of the C-3 phosphate and the C-6 proR hydrogen from 5-enolpyruvylshikimate-3-phosphate (EPSP) to yield chorismate, which is the branch point compound that serves as the starting substrate for the three terminal pathways of aromatic amino acid biosynthesis. This reaction introduces a second double bond into the aromatic ring system.
  Evidence for the pathway: by sequence model
